Reaction: S-Adenosyl-L-methionine + L-Adrenaline <-> S-Adenosyl-L-homocysteine + L-Metanephrine (SABIO-RK)

Mus musculus: catechol O-methyltransferase (EC 2.1.1.6), Tomt (A1Y9I9). Source: Kinetics and crystal structure of catechol-o-methyltransferase complex with co-substrate and a novel inhibitor with potential therapeutic application (PMID 12237326).
  - L-Adrenaline + S-Adenosyl-L-methionine => S-Adenosyl-L-homocysteine + L-Metanephrine; tissue brain; cofactor Mg2+; pH 7.2; concentration(S-Adenosyl-L-methionine) 0.00025 M, concentration(L-Adrenaline) 0 to 0.00025 M, Km(L-Adrenaline) 1.6e-06 ± 4e-07 M, Vmax 3.333e-10 ± 2.778e-11 mol s^-1 g^-1, concentration(Mg2+) 0.0001 M
  - L-Adrenaline + S-Adenosyl-L-methionine => S-Adenosyl-L-homocysteine + L-Metanephrine; tissue brain; cofactor Mg2+; pH 7.2; concentration(L-Adrenaline) 0.0001 M, concentration(S-Adenosyl-L-methionine) 0 to 0.0001 M, Km(S-Adenosyl-L-methionine) 2.4e-06 ± 3e-07 M, Vmax 3.333e-10 ± 2.778e-11 mol s^-1 g^-1, concentration(Mg2+) 0.0001 M
Mus musculus: catechol O-methyltransferase (EC 2.1.1.6), Comt (O88587). Source: Kinetics and crystal structure of catechol-o-methyltransferase complex with co-substrate and a novel inhibitor with potential therapeutic application (PMID 12237326).
  - L-Adrenaline + S-Adenosyl-L-methionine => S-Adenosyl-L-homocysteine + L-Metanephrine; tissue liver; cofactor Mg2+; pH 7.2; Vmax 6.917e-09 ± 5.833e-10 mol s^-1 g^-1, concentration(S-Adenosyl-L-methionine) 0.00025 M, Km(L-Adrenaline) 5.1e-06 ± 1.9e-06 M, concentration(L-Adrenaline) 0 to 0.00025 M, concentration(Mg2+) 0.0001 M
  - S-Adenosyl-L-methionine + L-Adrenaline => S-Adenosyl-L-homocysteine + L-Metanephrine; tissue liver; cofactor Mg2+; pH 7.2; concentration(S-Adenosyl-L-methionine) 0 to 0.0001 M, Vmax 1.283e-08 ± 4.722e-10 mol s^-1 g^-1, concentration(L-Adrenaline) 0.0001 M, concentration(Mg2+) 0.0001 M, Km(S-Adenosyl-L-methionine) 1.52e-05 ± 3.1e-06 M
Rattus norvegicus: catechol O-methyltransferase (EC 2.1.1.6), Comt (P22734). Source: Kinetics and crystal structure of catechol-o-methyltransferase complex with co-substrate and a novel inhibitor with potential therapeutic application (PMID 12237326).
  - S-Adenosyl-L-methionine + L-Adrenaline => S-Adenosyl-L-homocysteine + L-Metanephrine; cofactor Mg2+; rate law Michaelis-Menten; recombinant; pH 7.2; concentration(L-Adrenaline) 0 to 0.002 M, Km(L-Adrenaline) 0.000578 M, concentration(Mg2+) 0.0001 M, Vmax 0.1469 ± 0.004444 s^-1, concentration(S-Adenosyl-L-methionine) 0.0005 M, concentration(unknown compound) 2.6e-07 M
  - L-Adrenaline + S-Adenosyl-L-methionine => S-Adenosyl-L-homocysteine + L-Metanephrine; cofactor Mg2+; rate law Michaelis-Menten; recombinant; pH 7.2; concentration(Mg2+) 0.0001 M, Km(S-Adenosyl-L-methionine) 3e-05 M, Vmax 0.1047 ± 0.003056 s^-1, concentration(S-Adenosyl-L-methionine) 0 to 0.0005 M, concentration(L-Adrenaline) 0.001 M, concentration(unknown compound) 2.6e-07 M
  - S-Adenosyl-L-methionine + L-Adrenaline => L-Metanephrine + S-Adenosyl-L-homocysteine; inhibited by BIA 3-335; cofactor Mg2+; IC50(BIA 3-335) 4.47e-07 M, concentration(BIA 3-335) 6e-08 to 3e-06 M, concentration(Mg2+) 0.0001 M, concentration(Epinephrine) 0.001 M, concentration(Enzyme) 5.2e-07 M
  - S-Adenosyl-L-methionine + L-Adrenaline => L-Metanephrine + S-Adenosyl-L-homocysteine; inhibited by BIA 3-335; cofactor Mg2+; rate law Tight-binding inhibition; recombinant; pH 7.2; Ki(BIA 3-335) 1.65e-08 ± 4.3e-09 M, kcat 0.1 ± 0.01833 s^-1, concentration(L-Adrenaline) 0.001 M, concentration(unknown compound) 22.2 to 100 mg/ml, concentration(Mg2+) 0.0001 M, concentration(BIA 3-335) 0 to 7.5e-07 M, concentration(S-Adenosyl-L-methionine) 0.0005 M, unknown 2.595e+04 ± 3907, Kd(BIA 3-335) 6e-09 ± 1.6e-09 M
Rattus norvegicus: catechol O-methyltransferase (EC 2.1.1.6), Comt (P22734). Source: Enzymatic O-methylation of epinephrine and other catechols (PMID 13575440).
  - L-Adrenaline + S-Adenosyl-L-methionine => L-Metanephrine + S-Adenosyl-L-homocysteine; tissue liver; cofactor Mg2+; pH 7.8, 37 °C; concentration(S-Adenosyl-L-methionine) 0.0001 M, concentration(Mg2+) 0.01 M, Km(L-Adrenaline) 0.00012 M, concentration(L-Adrenaline) 0 to 0.0003 M
  - L-Adrenaline + S-Adenosyl-L-methionine => L-Metanephrine + S-Adenosyl-L-homocysteine; tissue liver; inhibited by p-Chloromercuribenzoate; cofactor Mg2+; concentration(S-Adenosyl-L-methionine) 0.0001 M, IC50(p-Chloromercuribenzoate) 3e-05 M, concentration(Mg2+) 0.01 M, concentration(L-Adrenaline) 0.0003 M
  - S-Adenosyl-L-methionine + L-Adrenaline => L-Metanephrine + S-Adenosyl-L-homocysteine; tissue liver; inhibited by Iodoacetic acid; cofactor Mg2+; IC50(Iodoacetic acid) 0.002 M, concentration(L-Adrenaline) 0.0003 M, concentration(Mg2+) 0.01 M, concentration(S-Adenosyl-L-methionine) 0.0001 M